ternatin C5 biosynthesis

Source: MetaCyc pathway diagram

Identifier: PWY-5295

Processes:
1. malonyl-CoA + delphinidin-3-O-β-D-glucoside => delphinidin 3-O-(6''-O-malonyl)-β-glucoside + coenzyme A
   catalysed by: anthocyanidin 3-O-glucoside-3",6"-O-dimalonyltransferase; anthocyanidin 3-O-glucoside 6"-O-malonyltransferase; anthocyanin 3-O-β-glucoside-6''-O-malonyltransferase
2. UDP-α-D-glucose + delphinidin 3-O-(6''-O-malonyl)-β-glucoside => UDP + delphinidin-3-O-(6''-O-malonyl)-β-glucoside-3'-O-β-glucoside
   catalysed by: delphinidin 3',5'-O-glucosyltransferase
3. delphinidin-3-O-(6''-O-malonyl)-β-glucoside-3'-O-β-glucoside + UDP-α-D-glucose => UDP + ternatin C5 + 2 H+
   catalysed by: delphinidin 3',5'-O-glucosyltransferase
